[Fe-S] cluster scaffold protein carrying a [4Fe-4S]2+ cluster
KEGG compound C22154

[Reactions]
  [Protein]-N6-(octanoyl)-L-lysine + [Fe-S] cluster scaffold protein carrying a [4Fe-4S]2+ cluster + 2 S-Adenosyl-L-methionine + 2 Reduced [2Fe-2S] ferredoxin + 8 H+ <=> [Protein]-N6-[(R)-dihydrolipoyl]-L-lysine + [Fe-S] cluster scaffold protein + 2 Hydrogen sulfide + 4 Fe2+ + 2 L-Methionine + 2 5'-Deoxyadenosine + 2 Oxidized [2Fe-2S] ferredoxin (R07767, EC 2.8.1.8)
  [Lipoyl-carrier protein E2]-N6-octanoyl-L-lysine + [Fe-S] cluster scaffold protein carrying a [4Fe-4S]2+ cluster + 2 S-Adenosyl-L-methionine + 2 Reduced [2Fe-2S] ferredoxin + 8 H+ <=> Enzyme N6-(dihydrolipoyl)lysine + [Fe-S] cluster scaffold protein + 2 Hydrogen sulfide + 4 Fe2+ + 2 L-Methionine + 2 5'-Deoxyadenosine + 2 Oxidized [2Fe-2S] ferredoxin (R12423, EC 2.8.1.8)
  [Glycine cleavage system H]-N6-octanoyl-L-lysine + [Fe-S] cluster scaffold protein carrying a [4Fe-4S]2+ cluster + 2 S-Adenosyl-L-methionine + 2 Reduced [2Fe-2S] ferredoxin + 8 H+ <=> Dihydrolipoylprotein + [Fe-S] cluster scaffold protein + 2 Hydrogen sulfide + 4 Fe2+ + 2 L-Methionine + 2 5'-Deoxyadenosine + 2 Oxidized [2Fe-2S] ferredoxin (R12424, EC 2.8.1.8)

[Comment]
  Generic compound in reaction hierarchy

[Cross-references]
  PubChem: 405226345
